DNAH3: pathway-derived functional interactions
Reactome functional interaction network. Organism: Homo sapiens.

- DNAH3 is functionally linked, without direction, to [same complex] DCTN1, HAP1, HTT, TUBB, TUBB1, TUBB2A, TUBB2B, TUBB3, TUBB4A, TUBB4B, TUBB6, TUBB8.